EC 2.1.3.1: methylmalonyl-CoA carboxytransferase (BRENDA) (part 1 of 2)
Reaction: (S)-methylmalonyl-CoA + pyruvate = propanoyl-CoA + oxaloacetate
Class: Transferases > Transferring one-carbon groups > Carboxy- and carbamoyltransferases
Synonyms: 5S subunit of transcarboxylase, carboxyltransferase subunit of acetyl-CoA carboxylase, carboxyltransferase, methylmalonyl coenzyme A, DtsR1, MCT, methyl malonyl CoA carboxyl transferase, methylmalonyl CoA carboxyltransferase, methylmalonyl CoA-oxalacetate transcarboxylase, methylmalonyl coenzyme A carboxyltransferase, methylmalonyl-CoA carboxyltransferase, methylmalonyl-CoA transcarboxylase, MMC, oxalacetic transcarboxylase, transcarboxylase
BRENDA pathways: propionate fermentation
KEGG pathways: Propanoate metabolism
MetaCyc pathways: pyruvate fermentation to propanoate I

Hoffmann, A.; Hilpert, W.; Dimroth, P. The carboxyltransferase activity of the sodium-ion-translocating methylmalonyl-CoA decarboxylase of Veillonella alcalescens (1989), Eur. J. Biochem., 179, 645-650.
Organisms: Veillonella parvula
Protein: activity is located on the alpha-subunit of membrane-bound methylmalonyl-CoA decarboxylase EC 4.1.1.41
Substrates and products: acetyl-CoA + oxaloacetate -> malonyl-CoA + pyruvate; propionyl-CoA + oxaloacetate <=> (S)-methylmalonyl-CoA + pyruvate
Localisation: membrane
Purification: affinity chromatography on avidin-Sepharose

Wood, H.G. Transcarboxylase (1972), The Enzymes, 3rd Ed. (Boyer, P. D. , ed. ), 6, 83-115.
Organisms: Propionibacterium sp.
Reaction and mechanism: (S)-methylmalonyl-CoA + pyruvate = propanoyl-CoA + oxaloacetate (mechanism)
Natural substrates and products: propionyl-CoA + oxaloacetate <=> (S)-methylmalonyl-CoA + pyruvate
Substrates and products: acetoacetyl-CoA + oxaloacetate -> 3-oxoglutaryl-CoA + pyruvate (carboxylation at about 2.5% the rate of propionyl-CoA); acetyl-CoA + oxaloacetate <=> malonyl-CoA + pyruvate (carboxylation at about 50% the rate of propionyl-CoA); butyryl-CoA + oxaloacetate -> ethylmalonyl-CoA + pyruvate (carboxylation at about 10% the rate of propionyl-CoA); 2-oxobutyrate, 2-oxovalerate, 2-oxoglutarate, 3-oxoglutarate cannot replace pyruvate and is no C1-donor; propionyl-CoA + oxaloacetate <=> (S)-methylmalonyl-CoA + pyruvate (product: enzyme specific for the S isomer)
Cofactors: biotin (requirement); biotin (biotinyl-enzyme, 6 mol per 18S and 4 mol per 16S enzyme species); no ATP requirement
Metals and ions: Co2+ (requirement); no additional metal requirement; Zn2+ (requirement, can replace Co2+)
Inhibitors (-): (S)-methylmalonyl-CoA; 2-oxobutyrate; 3-methyloxaloacetate (strong); Avidin (strong); coenzyme A; no inhibition by metal chelating agents, such as EDTA; oxalate; oxaloacetate; propionyl pantetheine; propionyl-CoA; pyruvate; SH-reagents (weak)
Ki: 0.000018 mM for oxalate; 0.00004 mM for (S)-methylmalonyl-CoA; 0.00049 mM for propionyl-CoA; 0.0007 mM for oxaloacetate; 0.003 mM for 3-methyloxaloacetate; 0.003-0.007 mM for propionyl pantetheine; 0.0063 mM for coenzyme A; 0.0089 mM for pyruvate; 0.025 mM for 2-oxobutyrate
KM: kinetics and mechanism; 0.0077 mM for (2S)-methylmalonyl-coenzyme A; 0.034 mM for propionyl-CoA; 0.035 mM for malonyl-CoA; 0.063 mM for oxaloacetate; 0.25 mM for butyryl-CoA; 0.5 mM for acetyl-CoA; 0.77 mM for pyruvate
Specific activity: 40 µmol/min/mg
Localisation: cytoplasm
Subunits: structure
Molecular weight: two active forms of enzyme: 18S and 16S, the 16S species arises from 18S species by loss of a 6S biotin, Co, Zn subunit
pH optimum: 5.5-7.8 (broad)
Stability: alkaline pH, low ionic strength, monovalent ions, low protein concentration and elevated temperatures favor dissociation to inactive 5S, 6S and 1.3S subunits; glycerol, 20% retards dissociation of 12S and 6S-biotinyl subunit; polyvalent anions stabilize

Swick, R.W.; Wood, H.G. The role of transcarboxylase in propionic acid ermentation (1960), Proc. Natl. Acad. Sci. USA, 46, 28-41.
Organisms: Canis lupus familiaris, Propionibacterium freudenreichii subsp. shermanii, Propionibacterium freudenreichii subsp. shermanii 52W
Substrates and products: acetoacetyl-CoA + oxaloacetate -> 3-oxoglutaryl-CoA + pyruvate [Propionibacterium freudenreichii subsp. shermanii, Propionibacterium freudenreichii subsp. shermanii 52W]; acetyl-CoA + oxaloacetate -> malonyl-CoA + pyruvate [Propionibacterium freudenreichii subsp. shermanii, Propionibacterium freudenreichii subsp. shermanii 52W]; butyryl-CoA + oxaloacetate -> ethylmalonyl-CoA + pyruvate [Propionibacterium freudenreichii subsp. shermanii, Propionibacterium freudenreichii subsp. shermanii 52W]; structural requirements of the C1-donor: carbonyl group in beta-position to carboxyl group being donated and adjacent either to another carboxyl group or to coenzyme A [Propionibacterium freudenreichii subsp. shermanii, Propionibacterium freudenreichii subsp. shermanii 52W]; propionyl-CoA + oxaloacetate <=> (S)-methylmalonyl-CoA + pyruvate [Canis lupus familiaris, Propionibacterium freudenreichii subsp. shermanii, Propionibacterium freudenreichii subsp. shermanii 52W]
Cofactors: biotin (requirement) [Propionibacterium freudenreichii subsp. shermanii]; no ATP requirement [Propionibacterium freudenreichii subsp. shermanii]
Metals and ions: Co2+ (requirement) [Canis lupus familiaris, Propionibacterium freudenreichii subsp. shermanii]
Inhibitors (-): Avidin (biotin restores) [Propionibacterium freudenreichii subsp. shermanii]
Localisation: cytoplasm [Canis lupus familiaris, Propionibacterium freudenreichii subsp. shermanii]
Source tissue: not ox liver [Canis lupus familiaris]; skeletal muscle (not heart muscle) [Canis lupus familiaris]
Temperature optimum: 30 °C (assay at) [Propionibacterium freudenreichii subsp. shermanii]
Storage: -12°C, partially purified at least 1 month [Propionibacterium freudenreichii subsp. shermanii]
Purification: partially [Propionibacterium freudenreichii subsp. shermanii]

Berger, M.; Wood, H.G. Purification of the subunits of transcarboxylase by affinity chromatography on avidin-sepharose (1975), J. Biol. Chem., 250, 927-933.
Organisms: Propionibacterium freudenreichii subsp. shermanii
Substrates and products: acetyl-CoA + oxaloacetate -> malonyl-CoA + pyruvate; propionyl-CoA + oxaloacetate <=> (S)-methylmalonyl-CoA + pyruvate
Cofactors: biotin (requirement)
Metals and ions: Co2+ (requirement)
Inhibitors (-): Guanidinium chloride (Co2+ protects)
Specific activity: 0.077 µmol/min/mg
Subunits: the 26S holoenzyme consists of a hexameric central 12S subunit, 360000 Da and six peripheral dimeric 5S subunits, 6 * 120000 Da each of which is linked to the central subunit by 2 biotinyl 1.3S subunits, 12 * MW 12000
Molecular weight: 120000 Da (the 26S holoenzyme consists of a hexameric central 12S subunit, 360000 Da and six peripheral dimeric 5S subunits, 6 * 120000 Da each of which is linked to the central subunit by 2 biotinyl 1.3S subunits, 12 * MW 12000)
pH stability: 6.5 (stable, at pH 8 enzyme dissociates)
Stability: alkaline pH, low ionic strength, monovalent ions, low protein concentration and elevated temperatures favor dissociation to inactive 5S, 6S and 1.3S subunits
Purification: affinity chromatography on avidin-Sepharose

Maloy, W.L.; Bowien, B.U.; Zwolinski, G.K.; Kumar, K.G.; Wood, H.G.; Ericsson, L.H.; Walsh, K.A. Amino acid sequence of the biotinyl subunit from transcarboxylase (1979), J. Biol. Chem., 254, 11615-11622.
Organisms: Propionibacterium freudenreichii subsp. shermanii
Substrates and products: propionyl-CoA + oxaloacetate <=> (S)-methylmalonyl-CoA + pyruvate
Cofactors: biotin (requirement)
Metals and ions: Co2+ (requirement)
Subunits: amino acid sequence of biotinyl subunit; the 26S holoenzyme consists of a hexameric central 12S subunit, 360000 Da and six peripheral dimeric 5S subunits, 6 * 120000 Da each of which is linked to the central subunit by 2 biotinyl 1.3S subunits, 12 * MW 12000
Molecular weight: two active forms of enzyme: 18S and 26S; 120000 Da (the 26S holoenzyme consists of a hexameric central 12S subunit, 360000 Da and six peripheral dimeric 5S subunits, 6 * 120000 Da each of which is linked to the central subunit by 2 biotinyl 1.3S subunits, 12 * MW 12000)
pH stability: 5.5 (26S-form stable); 6.8 (18S form stable)

Harmon, F.R.; Goss, N.H.; Wood, H.G. Stabilization of the quaternary structure of transcarboxylase by cobalt (II) ions (1982), Biochemistry, 21, 2847-2852.
Organisms: Propionibacterium freudenreichii subsp. shermanii
Reaction and mechanism: (S)-methylmalonyl-CoA + pyruvate = propanoyl-CoA + oxaloacetate (mechanism)
Cofactors: biotin (requirement)
Metals and ions: Co2+ (requirement); Co2+ (3 types of Co2+: tightly i.e. catalytic, not so tightly, and weakly bound, above 2 mM, stabilizes quarternary structure, no exchange between catalytic and stabilizing Co2+); Co2+ (no formation of Co-thiol bonds); Zn2+ (slightly stabilizing)
Inhibitors (-): Guanidinium chloride (Co2+ protects)
Specific activity: 33.6 µmol/min/mg
Temperature optimum: 25 °C (assay at)
pH stability: 5.5 (26S-form stable); 8 (dilute solution, 50 mM buffer, 25°C: enzyme dissociates into subunits and rapidly loses activity, Co2+ protects, Zn2+ protects slightly); 9 (enzyme dissociates into 12SH, 5SE, 6SE and 6SH subunits, in the presence of Co2+: the 6SE subunits binds to 12SH subunit)
Thermal stability: 25 °C (dissociation and rapid loss of activity in dilute solution in alkaline 50 mM buffer (t1/2: 12 min), Co2+ protects, Zn2+ protects slightly (t1/2: 22 min)); 50 °C (denaturation within 1 min, Co2+ protects, Zn2+ protects slightly)
Stability: Co2+ protects
Oxidation stability: oxygen prevents reassembly of dissociated subunits

Stubbe, J.; Fish, S.; Abeles, R.H. Are carboxylations involving biotin concerted or nonconcerted? (1980), J. Biol. Chem., 255, 236-242.
Organisms: Propionibacterium sp.
Reaction and mechanism: (S)-methylmalonyl-CoA + pyruvate = propanoyl-CoA + oxaloacetate (mechanism)
Substrates and products: 3-fluoropropionyl-CoA + oxaloacetate -> acrylyl-CoA + pyruvate + F- + CO2 (no F-release if pyruvate or malate are substituted for oxaloacetate)
Cofactors: biotin (requirement)
Metals and ions: Co2+ (requirement)
Temperature optimum: 28 °C (assay at)

Shenoy, B.C.; Xie, Y.; Park, V.L.; Kumar, G.K.; Beegen, H.; Wood, H.G.; Samols, D. The importance of methionine residues for the catalysis of the biotin enzyme, transcarboxylase. Analysis by site-directed mutagenesis (1992), J. Biol. Chem., 267, 18407-18412.
Organisms: Propionibacterium freudenreichii subsp. shermanii
Substrates and products: propionyl-CoA + oxaloacetate <=> (S)-methylmalonyl-CoA + pyruvate
Cofactors: biotin (covalently linked to the 1.3 subunit to the epsilon-amino group of Lys-89, which lies in the conserved sequence Ala-Met-Lys-Met)
Metals and ions: Co2+ (requirement)
KM: kinetic parameters of wild-type and mutant enzyme; 0.0044 mM for pyruvate (5S-subunit); 0.0077 mM for (2S)-methylmalonyl-coenzyme A
kcat: 2530 nmol oxaloacetate per nmol biotin per min
Specific activity: comparison of wild-type and mutant enzymes
Variants: A87G (Km not significantly changed, significantly reduced kcat); M88A (Km not significantly changed, significantly reduced kcat); M88C (Km not significantly changed, significantly reduced kcat); M88L (Km not significantly changed, significantly reduced kcat); M88T (Km not significantly changed, significantly reduced kcat); M90L (Km and kcat not significantly changed); double mutant A87M and M88A
Subunits: amino acid sequence of biotinyl subunit; the 26S holoenzyme consists of a hexameric central 12S subunit, 360000 Da and six peripheral dimeric 5S subunits, 6 * 120000 Da each of which is linked to the central subunit by 2 biotinyl 1.3S subunits, 12 * MW 12000
Molecular weight: 120000 Da (the 26S holoenzyme consists of a hexameric central 12S subunit, 360000 Da and six peripheral dimeric 5S subunits, 6 * 120000 Da each of which is linked to the central subunit by 2 biotinyl 1.3S subunits, 12 * MW 12000)
Temperature optimum: 25 °C (assay at)
Cloning: 1.3S subunit cloned and expressed in Escherichia coli
Purification: recombinant enzyme and mutant 1.3S subunit; separation of transcarboxylase complexes from uncombined 12S, 5S and 1.3S subunits by gel filtration

O'Keefe, S.J.; Knowles, J.R. Biotin-dependent carboxylation catalyzed by transcarboxylase is a stepwise process [published erratum appears in Biochemistry 1987 Sep 8;26(18):5952] (1986), Biochemistry, 25, 6077-6084.
Organisms: Propionibacterium freudenreichii subsp. shermanii
Protein: i.e. Propionibacterium freudenreichii
Reaction and mechanism: (S)-methylmalonyl-CoA + pyruvate = propanoyl-CoA + oxaloacetate (mechanism)
Substrates and products: propionyl-CoA + oxaloacetate <=> (S)-methylmalonyl-CoA + pyruvate (two partial reactions)
Cofactors: biotin (requirement)
Metals and ions: Co2+ (requirement)
KM: kinetic deuterium and 13C-isotope effects
Specific activity: 17 µmol/min/mg
Temperature optimum: 30 °C (assay at)

Rivera-Hainaj, R.E.; Pusztai-Carey, M.; Reddy, D.V.; Choowongkomon, K.; Soennichsen, F.D.; Carey, P.R. Characterization of the carboxylate delivery module of transcarboxylase: following spontaneous decarboxylation of the 1.3S-CO2- subunit by NMR and FTIR spectroscopies (2002), Biochemistry, 41, 2191-2197.
Organisms: Propionibacterium freudenreichii subsp. shermanii
Substrates and products: propionyl-CoA + oxaloacetate <=> (S)-methylmalonyl-CoA + pyruvate (spontaneous decarboxylation follows)
Cofactors: biotin (requirement); biotin (covalently linked to the 1.3 subunit to the epsilon-amino group of Lys-89, which lies in the conserved sequence Ala-Met-Lys-Met)
pH stability: effect of pH on the overall conformation of the 1.3 subunit, below 3.5 and above 9.0: the N-terminus of the 1.3S protein undergoes a transition into a random coil or unordered conformation
Cloning: 1.3S subunit cloned and expressed in Escherichia coli
Purification: recombinant enzyme and mutant 1.3S subunit

Zheng, X.; Rivera-Hainaj, R.E.; Zheng, Y.; Pusztai-Carey, M.; Hall, P.R.; Yee, V.C.; Carey, P.R. Substrate binding induces a cooperative conformational change in the 12S subunit of transcarboxylase: raman crystallographic evidence (2002), Biochemistry, 41, 10741-10746.
Organisms: Propionibacterium freudenreichii subsp. shermanii
Reaction and mechanism: (S)-methylmalonyl-CoA + pyruvate = propanoyl-CoA + oxaloacetate (mechanism)
Substrates and products: butyryl-CoA + oxaloacetate -> ethylmalonyl-CoA + pyruvate; propionyl-CoA + oxaloacetate <=> (S)-methylmalonyl-CoA + pyruvate (two partial reactions)
Subunits: structure; MW of 12S hexamer: 338000Da
Crystal structure: Raman spectroscopy

Shenoy, B.C.; Kumar, G.K.; Samols, D. Dissection of the biotinyl subunit of transcarboxylase into regions essential for activity and assembly (1993), J. Biol. Chem., 268, 2232-2238.
Organisms: Propionibacterium freudenreichii subsp. shermanii
Reaction and mechanism: (S)-methylmalonyl-CoA + pyruvate = propanoyl-CoA + oxaloacetate (mechanism); (S)-methylmalonyl-CoA + pyruvate = propanoyl-CoA + oxaloacetate (partial reaction 1 is catalysed specifically by the 12S subunit, partial reaction 2 is catalysed specifically by the 5S subunit)
Substrates and products: propionyl-CoA + oxaloacetate <=> (S)-methylmalonyl-CoA + pyruvate (two partial reactions)
Cofactors: biotin (requirement)
Post-translational modification: side-chain modification (a series of truncated forms of the 1.3S subunit is prepared and the effect on the first and the second partial reaction and the overall enzyme reaction measured, result: the sequence 59-78 of 1.3S subunit is necessary for the carboxylation of biotin of the 1.3 S subunit, the inability of the truncated peptides to form enzyme complexes explains the activity loss in the overall reaction)
Subunits: 5S subunit is a dimer of identical monomers, contains Co2+ and Zn2+ and assembles with two 1.3 subunits to form a stable complex termed the 6S subunit
Cloning: 1.3S subunit cloned and expressed in Escherichia coli
Purification: recombinant enzyme and mutant 1.3S subunit

Shenoy, B.C.; Magner, W.J.; Kumar, G.K.; Phillips, N.F.B.; Haase, F.C.; Samols, D. The nonbiotinylated form of the 1.3 S subunit of transcarboxylase binds to avidin (monomeric)-agarose: Purification and separation from the biotinylated 1.3 S subunit (1993), Protein Expr. Purif., 4, 85-94.
Organisms: Propionibacterium freudenreichii subsp. shermanii
Reaction and mechanism: (S)-methylmalonyl-CoA + pyruvate = propanoyl-CoA + oxaloacetate (partial reaction 1 is catalysed specifically by the 12S subunit, partial reaction 2 is catalysed specifically by the 5S subunit)
Substrates and products: propionyl-CoA + oxaloacetate <=> (S)-methylmalonyl-CoA + pyruvate (two partial reactions)
Cofactors: biotin (requirement); biotin (biotin containing subunit of enzyme acts as a carboxyl carrier between the CoA ester sites on the central 12S subunit of enzyme and keto acid sites on outer 5S subunit of enzyme and links the 12S and 5S subunits together to form a 26S multisubunit enzyme complex, biotin content: 28%)
Subunits: amino acid sequence of biotinyl subunit; the 26S holoenzyme consists of a hexameric central 12S subunit, 360000 Da and six peripheral dimeric 5S subunits, 6 * 120000 Da each of which is linked to the central subunit by 2 biotinyl 1.3S subunits, 12 * MW 12000; 1.3 S is homogen, SDS-PAGE
Molecular weight: 120000 Da (the 26S holoenzyme consists of a hexameric central 12S subunit, 360000 Da and six peripheral dimeric 5S subunits, 6 * 120000 Da each of which is linked to the central subunit by 2 biotinyl 1.3S subunits, 12 * MW 12000)
Cloning: 1.3S subunit cloned and expressed in Escherichia coli
Purification: recombinant enzyme and mutant 1.3S subunit, affinity chromatography on avidin(monomeric)-agarose, copurification of apo and biotinylated 1.3S forms

Shenoy, B.C.; Samols, D.; Kumar, G.K. The conserved methionines of the 1.3 S biotinyl subunit of transcarboxylase: effect of mutations on conformation and activity (1993), Arch. Biochem. Biophys., 304, 359-366.
Organisms: Propionibacterium freudenreichii subsp. shermanii
Reaction and mechanism: (S)-methylmalonyl-CoA + pyruvate = propanoyl-CoA + oxaloacetate (partial reaction 1 is catalysed specifically by the 12S subunit, partial reaction 2 is catalysed specifically by the 5S subunit)
Substrates and products: propionyl-CoA + oxaloacetate <=> (S)-methylmalonyl-CoA + pyruvate (two partial reactions)
Cofactors: biotin (requirement); biotin (covalently linked to the 1.3 subunit to the epsilon-amino group of Lys-89, which lies in the conserved sequence Ala-Met-Lys-Met)
Variants: M88L (partial reaction 1: 99% loss activity, partial reaction 2: 65% loss of activity, possibly alterations in the microenvironment of the biocytin); M90L (partial reaction 1: 50% loss of activity, partial reaction 2: 115% activity compared to the 1.3 wild-type enzyme)
Subunits: the 26S holoenzyme consists of a hexameric central 12S subunit, 360000 Da and six peripheral dimeric 5S subunits, 6 * 120000 Da each of which is linked to the central subunit by 2 biotinyl 1.3S subunits, 12 * MW 12000
Molecular weight: 120000 Da (the 26S holoenzyme consists of a hexameric central 12S subunit, 360000 Da and six peripheral dimeric 5S subunits, 6 * 120000 Da each of which is linked to the central subunit by 2 biotinyl 1.3S subunits, 12 * MW 12000)
Cloning: 1.3S subunit cloned and expressed in Escherichia coli

Woo, S.B.; Shenoy, B.C.; Wood, H.G.; Magner, W.J.; Kumar, G.K.; Beegen, H.; Samols, D. Effect of deletion from the carboxyl terminus of the 12 S subunit on activity of transcarboxylase (1993), J. Biol. Chem., 268, 16413-16419.
Organisms: Propionibacterium freudenreichii subsp. shermanii
Reaction and mechanism: (S)-methylmalonyl-CoA + pyruvate = propanoyl-CoA + oxaloacetate (partial reaction 1 is catalysed specifically by the 12S subunit, partial reaction 2 is catalysed specifically by the 5S subunit)
Substrates and products: propionyl-CoA + oxaloacetate <=> (S)-methylmalonyl-CoA + pyruvate (two partial reactions)
Cofactors: biotin (requirement)
Specific activity: comparison of wild-type and truncated forms
Post-translational modification: side-chain modification (97 amino acids deleted of the carboxyl-terminal region of the monomer of the 12S subunit, 46% loss of activity because of a reduces stability of the 12S subunit and a decrease in binding of 6S subunit to the 12 subunit)
Subunits: the 26S holoenzyme consists of a hexameric central 12S subunit, 360000 Da and six peripheral dimeric 5S subunits, 6 * 120000 Da each of which is linked to the central subunit by 2 biotinyl 1.3S subunits, 12 * MW 12000
Molecular weight: 120000 Da (the 26S holoenzyme consists of a hexameric central 12S subunit, 360000 Da and six peripheral dimeric 5S subunits, 6 * 120000 Da each of which is linked to the central subunit by 2 biotinyl 1.3S subunits, 12 * MW 12000)
Cloning: 12S subunit cloned and expressed in Escherichia coli

Xie, Y.; Shenoy, B.C.; Magner, W.J.; Hejlik, D.P.; Samols, D. Purification and characterization of the recombinant 5 S subunit of transcarboxylase from Escherichia coli (1993), Protein Expr. Purif., 4, 456-464.
Organisms: Propionibacterium freudenreichii subsp. shermanii
Reaction and mechanism: (S)-methylmalonyl-CoA + pyruvate = propanoyl-CoA + oxaloacetate (partial reaction 1 is catalysed specifically by the 12S subunit, partial reaction 2 is catalysed specifically by the 5S subunit)
Substrates and products: propionyl-CoA + oxaloacetate <=> (S)-methylmalonyl-CoA + pyruvate (two partial reactions)
Cofactors: biotin (requirement)
Metals and ions: Co2+ (necessary for 5S activity); Zn2+ (necessary for 5S activity)
Specific activity: the recombinant 5S subunit is active in partial reaction 2 but not in overall enzyme reaction and not able to form a enzyme complex; 2.3 µmol/min/mg (recombinant 5S subunit, overall reaction); 48 µmol/min/mg (5S subunit, overall reaction); 323 µmol/min/mg (5S subunit, partial reaction 2); 330 µmol/min/mg (recombinant 5S subunit, partial reaction 2)
Subunits: the 26S holoenzyme consists of a hexameric central 12S subunit, 360000 Da and six peripheral dimeric 5S subunits, 6 * 120000 Da each of which is linked to the central subunit by 2 biotinyl 1.3S subunits, 12 * MW 12000; 5S subunit with a native MW 120000 Da, gel filtration and a subunit MW 60000 Da, SDS-PAGE; 5S subunit is a dimer of identical monomers, contains Co2+ and Zn2+ and assembles with two 1.3 subunits to form a stable complex termed the 6S subunit
Molecular weight: 120000 Da (the 26S holoenzyme consists of a hexameric central 12S subunit, 360000 Da and six peripheral dimeric 5S subunits, 6 * 120000 Da each of which is linked to the central subunit by 2 biotinyl 1.3S subunits, 12 * MW 12000)
Cloning: 5S subunit cloned and expressed in Escherichia coli
Purification: recombinant 5S subunit

Shenoy, B.C.; Xie, Y.; Sha, D.; Samols, D. Identification and characterization of a factor which is essential for assembly of transcarboxylase (1993), Biochemistry, 32, 10750-10756.
Organisms: Propionibacterium freudenreichii subsp. shermanii
Substrates and products: propionyl-CoA + oxaloacetate <=> (S)-methylmalonyl-CoA + pyruvate (two partial reactions)
Inhibitors (-): loss of assembly-promoting factor activity after digestion with trypsin, V8 protease, pronase
Specific activity: 2.3 µmol/min/mg; 43 µmol/min/mg (recombinant 5S subunit + assembly-promotin factor, overall reaction); 48 µmol/min/mg
Subunits: existence of a novel, previously unidentified subunit, a assemply-promoting factor, APF, which is nessessary for the assemply of enzyme, MW: 60000 Da, SDS-PAGE; the 26S holoenzyme consists of a hexameric central 12S subunit, 360000 Da and six peripheral dimeric 5S subunits, 6 * 120000 Da each of which is linked to the central subunit by 2 biotinyl 1.3S subunits, 12 * MW 12000
Molecular weight: 120000 Da (the 26S holoenzyme consists of a hexameric central 12S subunit, 360000 Da and six peripheral dimeric 5S subunits, 6 * 120000 Da each of which is linked to the central subunit by 2 biotinyl 1.3S subunits, 12 * MW 12000)
Thermal stability: assembly-promoting factor heat stable
Cloning: 1.3S subunit cloned and expressed in Escherichia coli; 5S subunit cloned and expressed in Escherichia coli

Choi, D.B.; Park, Y.; Okabe, M. Effects of rapeseed oil on activity of methylmalonyl-CoA carboxyltransferase in culture of Streptomyces fradiae (1998), Biosci. Biotechnol. Biochem., 62, 902-906.
Organisms: Streptomyces fradiae, Streptomyces fradiae T1558
Natural substrates and products: enzyme involved in the biosynthesis of the tylosin [Streptomyces fradiae, Streptomyces fradiae T1558]
Substrates and products: enzyme catalyses the formation of the precursor of tylosin, protylonoide [Streptomyces fradiae, Streptomyces fradiae T1558]; propionyl-CoA + oxaloacetate -> (S)-methylmalonyl-CoA + pyruvate [Streptomyces fradiae, Streptomyces fradiae T1558]
Specific activity: specific activity depends on the carbon source and increases during culture time [Streptomyces fradiae]; 0.075 µmol/min/mg (carbon source: glucose) [Streptomyces fradiae]; 0.15 µmol/min/mg (carbon source: starch) [Streptomyces fradiae]; 0.19 µmol/min/mg (carbon source: rapeseed oil) [Streptomyces fradiae]
pH range: 7-7.5 (assay at) [Streptomyces fradiae]
Application: medicine (industrial antibiotic production) [Streptomyces fradiae]

Jank, M.M.; Bokorny, S.; Rohm, K.H.; Berger, S. Expression and biotinylation of a mutant of the transcarboxylase carrier protein from Propioni shermanii (1999), Protein Expr. Purif., 17, 123-127.
Organisms: Propionibacterium freudenreichii subsp. shermanii
Substrates and products: propionyl-CoA + oxaloacetate <=> (S)-methylmalonyl-CoA + pyruvate (two partial reactions)
Post-translational modification: side-chain modification (deletion of residues 10 to 48 of 1.3S subunit, not necessary for catalysis of the partial reaction)
Cloning: a prokaryotic expression system for the production of a 13C- and 15N-labeled 1.3S subunit mutant that is suitable for structure determination and functional studies by NMR
Purification: a deletion mutant and recombinant enzyme

Hall, P.R.; Zheng, R.; Pusztai-Carey, M.; van den Akker, F.; Carey, P.R.; Yee, V.C. Expression and crystallization of several forms of the Propionibacterium shermanii transcarboxylase 5S subunit (2004), Acta Crystallogr. Sect. D, D60, 521-523.
Organisms: Propionibacterium freudenreichii subsp. shermanii
Crystal structure: 5S-subunit, native, with His-tag and selenomethionine-protein with His-tag. Crystallization of native 5S subunit requires addition of lithium sulfate, with in turn prevents crystallization of His-tagged subunit

Hall, P.R.; Wang, Y.F.; Rivera-Hainaj, R.E.; Zheng, X.; Pustai-Carey, M.; Carey, P.R.; Yee, V.C. Transcarboxylase 12S crystal structure: hexamer assembly and substrate binding to a multienzyme core (2003), EMBO J., 22, 2334-2347.
Organisms: Propionibacterium freudenreichii subsp. shermanii
Protein: Q8GBW6 (12S hexameric core)
Subunits: hexamer (crystallization data)
Crystal structure: central 12S hexameric core, in complex with substrate methylmalonyl-CoA. Structure shows two stacked trimers, and a domain duplication in the monomer

Hall, P.R.; Zheng, R.; Antony, L.; Pusztai-Carey, M.; Carey, P.R.; Yee, V.C. Transcarboxylase 5S structures: assembly and catalytic mechanism of a multienzyme complex subunit (2004), EMBO J., 23, 3621-3631.
Organisms: Propionibacterium freudenreichii subsp. shermanii
Protein: Q70AC7 (5S metalloenzyme subunit)
Reaction and mechanism: (S)-methylmalonyl-CoA + pyruvate = propanoyl-CoA + oxaloacetate (homology model of human pyruvate carboxyltransferase, conserved mechanism)
Subunits: dimer (crystallization data)
Crystal structure: of 5S metalloenzyme subunit, free and in complex with substrate pyruvate, product oxaloacetate, or inhibitor 2-ketobutyrate. Dimer of beta8alpha8 barrels with active site cobalt ion

Suwannakham, S.; Yang, S.T. Enhanced propionic acid fermentation by Propionibacterium acidipropionici mutant obtained by adaptation in a fibrous-bed bioreactor (2005), Biotechnol. Bioeng., 91, 325-337.
Organisms: Acidipropionibacterium acidipropionici
Protein: immobilized in a fibrous-bed bioreactor
Variants: mutant enzyme obtained by adaptation of Propionibacterium acidipropionici immobilized in a fibrous-bed bioreactor for fed-batch fermentation of glucose. Mutant shows enhanced specific activity of methylmalonyl-CoA carboxytransferase and propionyl-CoA:succinyltransferase and lower sensitivity to propionic acid inhibition. Mutant cells have a threefold increase in length and a 24% decrease in diameter

Herve, C.; Fondrevez, M.; Cheron, A.; Barloy-Hubler, F.; Jan, G. Transcarboxylase mRNA: a marker which evidences P. freudenreichii survival and metabolic activity during its transit in the human gut (2007), Int. J. Food Microbiol., 113, 303-314.
Organisms: Propionibacterium freudenreichii
Protein: enzyme is expressed during propionic fermentation, ceases in starved cells and is not affected by digestive stress
Natural substrates and products: (S)-methylmalonyl-CoA + pyruvate <=> propanoyl-CoA + oxaloacetate
Subunits: multimer
Molecular weight: 12000 Da (determined by 2D gel electrophoresis, 1.3S subunit); 12370 Da (calculated molecular mass, 1.3S subunit); 55620 Da (calculated molecular mass, 5S subunit); 56400 Da (calculated molecular mass, 12S subunit); 63000 Da (determined by 2D gel electrophoresis, 5S subunit); 67000 Da (determined by 2D gel electrophoresis, 12S subunit)
pI: 4.9 (determined by 2D gel electrophoresis, 1.3S subunit); 5.12 (determined by 2D gel electrophoresis, 5S subunit); 5.15 (determined by 2D gel electrophoresis, 12S subunit); 5.18 (calculated pI-value, 1.3S subunit); 5.26 (calculated pI-value, 12S subunit); 5.27 (calculated pI-value, 5S subunit)
Purification: radioactive labeling of Propionibacterium freudenreichii proteins is performed, analysis of the proteins by two-dimensional gel electrophoresis follows
Application: analysis (use of enzyme as a molecular marker for specific detection of Propionibacterium freudenreichii in human microbiota. Rapid quantification of bacteria by real time PCR using enzyme operon); diagnostics (monitoring propionibacteria population and propionic fermentation in human trials constitutes a crucial step in determining Propionibacterium freudenreichii ability to prevent intestinal disorders); medicine (use of enzyme as a molecular marker for specific detection of Propionibacterium freudenreichii in human microbiota. Rapid quantification of bacteria by real time PCR using enzyme operon. Propionibacterium freudenreichii not only survives but remains metabolically active in the human gut)
Names used: methyl malonyl CoA carboxyl transferase; transcarboxylase

Kumar Bhat, R.; Berger, S. New and easy strategy for cloning, expression, purification, and characterization of the 5S subunit of transcarboxylase from Propionibacterium f. shermanii (2007), Prep. Biochem. Biotechnol., 37, 13-26.
Organisms: Propionibacterium freudenreichii subsp. shermanii
Protein: Propionibacterium f. shermanii
Natural substrates and products: (S)-methylmalonyl-CoA + pyruvate <=> propanoyl-CoA + oxaloacetate
Cofactors: biotin
Subunits: x * 55620, calculated, x * 55623, ESI-MS, x * 55500, SDS-PAGE of 5S subunit; multimer (the central cylindrical hexameric 12S subunit, the outer six dimeric 5S subunit, and the twelve 1.3S linkers)
Molecular weight: 55500 Da (x * 55620, calculated, x * 55623, ESI-MS, x * 55500, SDS-PAGE of 5S subunit); 55620 Da (x * 55620, calculated, x * 55623, ESI-MS, x * 55500, SDS-PAGE of 5S subunit); 55623 Da (x * 55620, calculated, x * 55623, ESI-MS, x * 55500, SDS-PAGE of 5S subunit); 55700 Da (5S subunit, 505 amino acids)
Storage: -70°C, recombinant 5S subunit purified using Intein mediated protein ligation method and cleavage from beads by dithiothreitol, stable for months
Cloning: 5S subunit of enzyme; the gene encoding the 5S subunit is cloned into the pTXB1 vector
Purification: recombinant 5S subunit, single step purification using Intein mediated protein ligation method and cleavage from beads by dithiothreitol; the expressed 5S subunit is purified to apparent homogeneity by a single step process by using Intein mediated protein ligation method
Names used: 5S subunit of transcarboxylase; methylmalonyl CoA-oxalacetate transcarboxylase; transcarboxylase